Cellular and signaling pathway view of gene expression changes during alcohol withdrawal
Coordinated Dynamic Gene Expression Changes in the Central Nucleus of the Amygdala During Alcohol Withdrawal. Kate Freeman, et al. Alcohol Clin Exp Res. ;37(0 1):E88-100. PMC4408903, Fig. 4

Cellular and signaling pathway view of gene expression changes during alcohol withdrawal. (A) Network layout of processes and molecules of interest. The 139 genes measured are represented as light gray squares and are grouped according to functional class. Relative positioning is maintained as in . (B) –ΔΔCT values were superimposed on the map presented in A with the color and size scale presented for all 65 genes found to have a statistically significant treatment effect by ANOVA regardless of whether the post hoc testing revealed significant changes at any individual time point. Small black points are included for positioning and represent the genes that did not show significant changes (NS). All –ΔΔCT values were calculated relative to the mean expression in sacrifice-time matched control animals. Values of 1 and –1 represent doubling and a halving of mRNA levels, respectively. The heavy black arrow indicates the progression of alcohol withdrawal from the chronic state through 48 hours of withdrawal at each of the 5 measured time points. Size changes are proportional to the absolute value of the –ΔΔCT changes. Positive values (red) indicate an increase in expression as compared to control animals, whereas negative values (blue) indicate a decrease.

Candidate Homo sapiens genes, from OCR of the figure and alias matching: GRK3, GRK2, GRK7, GRK6, GRK5, GRK1, GRK4, PITX2
